# Lac Operon Inactivation 2 (PW000956)

Organism: Escherichia coli K-12 MG1655
Source: ECMDB

## Proteins
DNA-directed RNA polymerase subunit alpha (rpoA, b3295, P0A7Z4); DNA-directed RNA polymerase subunit beta (rpoB, b3987, P0A8V2); DNA-directed RNA polymerase subunit beta' (rpoC, b3988, P0A8T7); Lactose permease (lacY, b0343, P02920)

## Metabolites
Cyclic AMP; D-Glucose; alpha-Lactose